Riboflavin biosynthesis in Porphyromonas gingivalis (strain ATCC BAA-308 / W83)

Class: Cofactor biosynthesis

Sub-pathway: 2-hydroxy-3-oxobutyl phosphate from D-ribulose 5-phosphate
Step 1 of 1: Riboflavin biosynthesis protein RibBA, gene ribBA (PG_0599), UniProt Q7MWK9, EC 4.1.99.12, 3.5.4.25
  D-ribulose 5-phosphate = (2S)-2-hydroxy-3-oxobutyl phosphate + formate + H(+) [RHEA:18457]
  GTP + 4 H2O = 2,5-diamino-6-hydroxy-4-(5-phosphoribosylamino)-pyrimidine + formate + 2 phosphate + 3 H(+) [RHEA:23704]
  Cofactors: Mg(2+), Mn(2+), Zn(2+)
  Function: Catalyzes the conversion of D-ribulose 5-phosphate to formate and 3,4-dihydroxy-2-butanone 4-phosphate.
  Function: Catalyzes the conversion of GTP to 2,5-diamino-6-ribosylamino-4(3H)-pyrimidinone 5'-phosphate (DARP), formate and pyrophosphate.
  Evidence for the pathway: by sequence model

Sub-pathway: 5-amino-6-(D-ribitylamino)uracil from GTP
Step 1 of 4: Riboflavin biosynthesis protein RibBA, gene ribBA (PG_0599), UniProt Q7MWK9, EC 4.1.99.12, 3.5.4.25
  D-ribulose 5-phosphate = (2S)-2-hydroxy-3-oxobutyl phosphate + formate + H(+) [RHEA:18457]
  GTP + 4 H2O = 2,5-diamino-6-hydroxy-4-(5-phosphoribosylamino)-pyrimidine + formate + 2 phosphate + 3 H(+) [RHEA:23704]
  Cofactors: Mg(2+), Mn(2+), Zn(2+)
  Function: Catalyzes the conversion of D-ribulose 5-phosphate to formate and 3,4-dihydroxy-2-butanone 4-phosphate.
  Function: Catalyzes the conversion of GTP to 2,5-diamino-6-ribosylamino-4(3H)-pyrimidinone 5'-phosphate (DARP), formate and pyrophosphate.
  Evidence for the pathway: by sequence model

Sub-pathway: riboflavin from 2-hydroxy-3-oxobutyl phosphate and 5-amino-6-(D-ribitylamino)uracil
Step 1 of 2: 6,7-dimethyl-8-ribityllumazine synthase, gene ribH (PG_1428), UniProt Q7MUR5, EC 2.5.1.78
  (2S)-2-hydroxy-3-oxobutyl phosphate + 5-amino-6-(D-ribitylamino)uracil = 6,7-dimethyl-8-(1-D-ribityl)lumazine + phosphate + 2 H2O + H(+) [RHEA:26152]
  Function: Catalyzes the formation of 6,7-dimethyl-8-ribityllumazine by condensation of 5-amino-6-(D-ribitylamino)uracil with 3,4-dihydroxy-2-butanone 4-phosphate. This is the penultimate step in the biosynthesis of riboflavin.
  Evidence for the pathway: by sequence model
